ACHE (A4)-COLQ complex
Homo sapiens, CORUM

Acetylcholinesterase can be fractionated, by differential sedimentation in density gradients, into several stable molecular forms. These molecules do not appear to differ in their catalytic activity per active site, but correspond to different quaternary associations. It is very likely that the aggregating properties which are characteristic of the collagen-tailed asymmetric molecules of acetylcholinesterase, allow the binding of this enzyme to polyanionic components of the basal lamina. There are three globular forms, which are monomers (G1;4S), dimers (G2; 6S) and tetramers (G4; 10S) of the catalytic subunits, and three asymmetric tailed form, containing one, two or three tetramers (A4; 9S; A8; 13S; A12; 16S).

Synonyms: ACHE (asymmetric form)-COLQ complex
Functions: acetylcholinesterase activity; protein tetramerization
Disease: neuromuscular diseases
Drugs: Tacrine was withdrawn from the market in 2013 due to its hepatotoxicity (PMID: 31311169).
Cell line: human muscle
Purification: cosedimentation through density gradient
Reference: PMID 761642

Subunits (2):
- COLQ (collagen like tail subunit of asymmetric acetylcholinesterase): Acetylcholinesterase collagenic tail peptide
- ACHE (acetylcholinesterase (Yt blood group)): Acetylcholinesterase; 4 copies
